# Fosamprenavir (INN)
KEGG drug D02497

## Properties
  Formula: C25H36N3O9PS
  Exact mass: 585.1910
  Mol weight: 585.61

## Efficacy
  Antiviral, HIV protease inhibitor

## Targets
  HIV protease

## Pathways of the targets
  Viral genome structure (ko03230)
  Viral life cycle - HIV-1 (ko03250)

## Metabolism
  Enzyme: CYP3A4

## Interactions
  CYP inhibition: CYP3A4

## Class
  Antiviral
  DG03107  Anti-HIV agent
  DG01647  HIV protease inhibitor
  Metabolizing enzyme substrate
  DG01633  CYP3A/CYP3A4 substrate
  DG02913  CYP3A4 substrate
  Metabolizing enzyme inhibitor
  DG02852  CYP3A/CYP3A4 inhibitor
  DG01522  CYP3A4 inhibitor

## Classification
  Anatomical Therapeutic Chemical (ATC) classification > J ANTIINFECTIVES FOR SYSTEMIC USE > J05 ANTIVIRALS FOR SYSTEMIC USE > J05A DIRECT ACTING ANTIVIRALS > J05AE Protease inhibitors > J05AE07 Fosamprenavir
  Drug groups > Antiviral > DG03107  Anti-HIV agent > DG01647  HIV protease inhibitor > DG00656  Fosamprenavir
  Drug groups > Metabolizing enzyme substrate > DG01633  CYP3A/CYP3A4 substrate > DG02913  CYP3A4 substrate > DG00656  Fosamprenavir
  Drug groups > Metabolizing enzyme inhibitor > DG02852  CYP3A/CYP3A4 inhibitor > DG01522  CYP3A4 inhibitor > DG00656  Fosamprenavir
  Antimicrobials > Antivirals > Polyprotein cleavage inhibitor > HIV protease inhibitor
  Drug metabolizing enzymes and transporters [br08309.html] > Drug metabolizing enzymes
  Prodrugs [br08324.html]

## Comment
  Active form of prodrug: Amprenavir
  ATC code: J05AE07
  Chemical structure group: DG00656
  Product (DG00656): D03835<US>

## Cross-references
  CAS: 226700-79-4
  PubChem: 17396671
  ChEBI: 82941
  LigandBox: D02497
  J-GLOBAL: J1.972.383F
